Target: ZNF589
Organism: Homo sapiens
Identifier: Q86UQ0
Protein name: Zinc finger protein 589

Regulation collected from pathway and interaction resources:
- Transcription factors without a cited paper, each regulates transcription of ZNF589: STAT1 [KEGG, PAZAR, DoRothEA confidence A]

Intercellular roles and location: intracellular, transmembrane